Reaction: NADP(+) (MNXM5) + (S)-lactaldehyde (MNXM732880) = aldehydo-L-arabinose (MNXM734859) + NADPH (MNXM738702)
Not balanced or not checked.
Compounds:
- NADP(+) (MNXM5; chebi:58349), C21H25N7O17P3, charge -3, SMILES NC(=O)C1=CC=C[N+]([C@@H]2O[C@H](COP(=O)([O-])OP(=O)([O-])OC[C@H]3O[C@@H](N4C=NC5=C4N=CN=C5N)[C@H](OP(=O)([O-])[O-])[C@@H]3O)[C@@H](O)[C@H]2O)=C1
- (S)-lactaldehyde (MNXM732880; chebi:18041), C3H6O2, charge 0, SMILES C[C@H](O)C=O
- aldehydo-L-arabinose (MNXM734859; chebi:6182), C5H10O5, charge 0, SMILES O=C[C@H](O)[C@@H](O)[C@@H](O)CO
- NADPH (MNXM738702; chebi:57783), C21H26N7O17P3, charge -4, SMILES NC(=O)C1=CN([C@@H]2O[C@H](COP(=O)([O-])OP(=O)([O-])OC[C@H]3O[C@@H](N4C=NC5=C4N=CN=C5N)[C@H](OP(=O)([O-])[O-])[C@@H]3O)[C@@H](O)[C@H]2O)C=CC1

The same reaction in each source database:
- BiGG: Nicotinamide adenine dinucleotide phosphate + L Arabinitol C5H12O5 = L-Arabinose + H+ + Nicotinamide adenine dinucleotide phosphate - reduced

Names: Arabinose reductase; alcohol dehydrogenase (NADP(+)); aldose reductase
EC numbers: 1.1.1.2 (alcohol dehydrogenase (NADP(+))); 1.1.1.21 (aldose reductase)
Source identifiers: BiGG ARABRr
MetaNetX MNXR153007
